An enzyme

## Reaction
* 9 malonyl-CoA + 11 NADPH + 10 H+ + S-adenosyl-L-methionine + holo-[this enzyme] = dihydromonacolin L-[this enzyme] + 9 CoA + 9 CO2 + 11 NADP+ + S-adenosyl-L-homocysteine + 6 H2O

## Reactions in KEGG
* 9 Malonyl-CoA + 11 NADPH + 10 H+ + S-Adenosyl-L-methionine + Acyl-carrier protein <=> Dihydromonacolin L-[acyl-carrier protein] + 9 CoA + 9 CO2 + 11 NADP+ + S-Adenosyl-L-homocysteine + 6 H2O (R07251)

## Substrates
* malonyl-CoA; NADPH; H+; S-adenosyl-L-methionine; holo-[this enzyme]

## Products
* dihydromonacolin L-[this enzyme]; CoA; CO2; NADP+; S-adenosyl-L-homocysteine; H2O

## Pathways
* Biosynthesis of various other secondary metabolites (map00997)
* Metabolic pathways (map01100)
* Biosynthesis of secondary metabolites (map01110)

This enzyme is lovastatin nonaketide synthase.
EC 2.3.1.161
Class: Transferases > Acyltransferases > Transferring groups other than aminoacyl groups
Systematic name: acyl-CoA:malonyl-CoA C-acyltransferase (dihydromonacolin L acid-forming)
Also called: LNKS; LovB; LovC; acyl-CoA:malonyl-CoA C-acyltransferase (decarboxylating, oxoacyl- and enoyl-reducing, thioester-hydrolysing)

## Comment
* This fungal enzyme system comprises a multi-functional polyketide synthase (PKS) and an enoyl reductase. The PKS catalyses many of the chain building reactions of EC 2.3.1.85, fatty-acid synthase system, as well as a reductive methylation and a Diels-Alder reaction, while the reductase is responsible for three enoyl reductions that are necessary for dihydromonacolin L acid production.

## Orthologs
* lovastatin enoyl reductase (LOVC, K20982)
* lovastatin nonaketide synthase (LOVB, K20981)

## History
* EC 2.3.1.161 created 2002, modified 2015, modified 2016, modified 2019

## References
* Ma SM et al. Complete reconstitution of a highly reducing iterative polyketide synthase. Science 326:589-92 (2009) PMID:19900898
* Kennedy J et al. Modulation of polyketide synthase activity by accessory proteins during lovastatin biosynthesis. Science 284:1368-72 (1999) PMID:10334994
* Auclair K et al. Lovastatin nonaketide synthase catalyses an intramolecular Diels-Alder reaction of a substrate analogue. J Am Chem Soc 122:11519-11520 (2000)
